Reaction: CMP (MNXM1103302) + GT3 (MNXM163403) = CMP-N-acetyl-beta-neuraminate (MNXM1103953) + GD3 (MNXM730363)
Not balanced or not checked.

The same reaction in each source database:
- BiGG: H+ + CMP C9H12N3O8P + GT3 = CMP-N-acetylneuraminate + GD3

Names: Beta-galactoside alpha-2,3-sialyltransferase

Source identifiers: BiGG ST8SIA51g_cho
MetaNetX MNXR104581
